Immune Microenvironment in Liver Cancer: From Analysis to Targeting
The Immune Microenvironment in Liver Cancer: From Analysis to Targeting. Jiaming Lan, et al. Adv Sci (Weinh). 2025 Dec;12(47). PMC12713052, F7

Various types of NMs reverse the immunosuppressive TME in LC through multiple mechanisms, including the modulation of immune‐related cells, remodeling of the abnormal physiological microenvironment, inhibition of ECM deposition, regulation of metabolic reprogramming, induction of ICD via multiple pathways, and modulation of the microbiota and its metabolites
